methyl demeton
Homo sapiens, Comparative Toxicogenomics Database, MeSH C026086

Methyl demeton results in decreased activity of protein:
- ACHE, BCHE (PMID 19793545)

Interactions in context:
- asoxime chloride inhibits the reaction [methyl demeton results in decreased activity of ACHE protein] (PMID 8783813)
- HLo 7 inhibits the reaction [methyl demeton results in decreased activity of ACHE protein] (PMID 8783813)
- Obidoxime Chloride inhibits the reaction [methyl demeton results in decreased activity of ACHE protein] (PMID 19793545, 8783813)
- pralidoxime inhibits the reaction [methyl demeton results in decreased activity of ACHE protein] (PMID 8783813)
- Obidoxime Chloride inhibits the reaction [methyl demeton results in decreased activity of BCHE protein] (PMID 19793545)

Effects on cell and tissue processes:
- methyl demeton results in decreased cognition (PMID 27453326)
